Reaction: L-tryptophan ammonia-lyase (3-indoleacrylate-forming)
KEGG reaction R11328

Equation:
L-Tryptophan <=> 3-Indoleacrylate + Ammonia

Compounds:
- Ammonia (C00014, NH3)
- L-Tryptophan (C00078, C11H12N2O2)
- 3-Indoleacrylate (C21283, C11H9NO2)

Substrate-product pairs:
- L-Tryptophan / 3-Indoleacrylate (RC00361)

Enzymes:
- L-tryptophan ammonia lyase (EC 4.3.1.31)

Cross-references:
- RHEA: 41262
